AQR
Organism: Homo sapiens
Identifier: O60306
Protein name: RNA helicase aquarius

Regulation collected from pathway and interaction resources:
1. MYC (Myc proto-oncogene protein) induces transcription of AQR [DoRothEA-A, HTRI, HTRIdb, RegNetwork, TRED, DoRothEA confidence A; PMID 12747840]
2. Binding partners, no direction known: ISY1 [DIP, HINT, IntAct; PMID 25599396, 33961781, 37165190]; PPIE [DIP, HINT, IntAct; PMID 25599396, 28076346, 33961781, 35705093]; WDR83 [HINT, IntAct, Lit-BM-17; PMID 33961781, 22365833, 26186194]; XAB2 [DIP, HINT, IntAct; PMID 25599396, 28076346, 28502770, 29301961, 29360106, 29361316, 30705154, 30728453, 33007253, 33243851, 35705093, 36867703, 37165190]; ZNF830 [DIP, HINT, IntAct, Lit-BM-17; PMID 25599396, 22365833]

Intercellular roles and location: intracellular